Transcriptome and metabolite profiling reveal that spraying calcium fertilizer reduces grape berry cracking by modulating the flavonoid biosynthetic metabolic pathway
Transcriptome and metabolite profiling reveal that spraying calcium fertilizer reduces grape berry cracking by modulating the flavonoid biosynthetic metabolic pathway. Chuan Zhang, et al. Food Chem (Oxf). 2021 Jul 30;2:100025. PMC8991952, F5

Mechanism of reducing grape cracking under calcium fertilizer application. Notes: Red bold font indicates downregulated genes or metabolites; purple bold font indicates upregulated genes or metabolites. (For interpretation of the references to color in this figure legend, the reader is referred to the web version of this article.)
